MNXR205897: reaction in the MetaNetX namespace

Reaction: 2-Palmitoylglycerophosphocholine + cholesterol ester = Phosphatidylcholine + cholesterol
Not balanced or not checked.

The same reaction in each source database:
- VMH LCAT21e: cholesterol + Phosphatidylcholine => cholesterol ester + 2-Palmitoylglycerophosphocholine
